PNMA3 (Homo sapiens): relations recorded in Comparative Toxicogenomics Database

PNMA3 is affected by 2-palmitoylglycerol [PMID 37199045]; FR900359 [PMID 37730182]; N(alpha)-methyl-L-tryptophan [PMID 31054353]; acrylamide [PMID 32763439]; aflatoxin B1 [PMID 22100608, 27153756]; benzo[a]pyrene [PMID 22316170, 27901495]; ethylparaben [PMID 37690743]; lead(0) [PMID 28903495]; paracetamol [PMID 22230336]; sunitinib [PMID 31533062]; valproic acid [PMID 29154799].